bisphenol A (part 16 of 39)
Homo sapiens, Comparative Toxicogenomics Database, MeSH C006780

- Fulvestrant inhibits the reaction [bisphenol A results in decreased expression of GJB2 mRNA] (PMID 30187510)
- [bisphenol A co-treated with Fulvestrant] results in decreased methylation of GKN1 gene (PMID 31601247)
- [bisphenol A co-treated with Fulvestrant] results in increased methylation of GLCE gene (PMID 31601247)
- MIR107 mRNA promotes the reaction [bisphenol A results in decreased expression of GLI3 mRNA] (PMID 28238728)
- [bisphenol A co-treated with Fulvestrant] results in increased methylation of GLIPR1 gene (PMID 31601247)
- [INS protein co-treated with Dexamethasone co-treated with 1-Methyl-3-isobutylxanthine co-treated with Indomethacin co-treated with bisphenol A] results in increased expression of GLIPR1L2 mRNA (PMID 28628672)
- [bisphenol A co-treated with Fulvestrant] results in increased methylation of GLIS3 gene (PMID 31601247)
- [bisphenol A co-treated with Fulvestrant] results in increased methylation of GLOD4 gene (PMID 31601247)
- [INS protein co-treated with Dexamethasone co-treated with 1-Methyl-3-isobutylxanthine co-treated with Indomethacin co-treated with bisphenol A] results in increased expression of GLP2R mRNA (PMID 28628672)
- [INS protein co-treated with Dexamethasone co-treated with 1-Methyl-3-isobutylxanthine co-treated with Indomethacin co-treated with bisphenol A] results in decreased expression of GLRXP3 mRNA (PMID 28628672)
- [bisphenol A co-treated with Fulvestrant] results in increased methylation of GLT8D2 gene (PMID 31601247)
- [bisphenol A co-treated with Fulvestrant] results in increased methylation of GLTP gene (PMID 31601247)
- [bisphenol A co-treated with Fulvestrant] results in increased methylation of GLTPD2 gene (PMID 31601247)
- [bisphenol A co-treated with Fulvestrant] results in increased methylation of GLUD1 gene (PMID 31601247)
- [bisphenol A co-treated with Fulvestrant] results in decreased methylation of GMDS gene (PMID 31601247)
- [bisphenol A co-treated with Quercetin metabolite] results in increased expression of GML mRNA (PMID 36982678)
- [bisphenol A co-treated with Quercetin] results in increased expression of GML mRNA (PMID 36982678)
- [naringenin co-treated with bisphenol A] results in increased expression of GML mRNA (PMID 36235125)
- [naringenin metabolite co-treated with bisphenol A] results in increased expression of GML mRNA (PMID 36235125)
- [[ginger extract results in increased abundance of Oils, Volatile] which co-treated with bisphenol A] affects the expression of GMPR2 protein (PMID 33376534)
- [INS protein co-treated with Dexamethasone co-treated with 1-Methyl-3-isobutylxanthine co-treated with Indomethacin co-treated with bisphenol A] results in increased expression of GMPR2 mRNA (PMID 28628672)
- [bisphenol A co-treated with Fulvestrant] results in increased methylation of GNA11 gene (PMID 31601247)
- [Phenolsulfonphthalein deficiency co-treated with bisphenol A deficiency] results in increased expression of GNA13 protein (PMID 31629898)
- [Phenolsulfonphthalein deficiency co-treated with bisphenol A deficiency] results in increased expression of GNAI1 protein (PMID 31629898)
- [bisphenol A co-treated with Fulvestrant] results in decreased methylation of GNAS gene (PMID 31601247)
- [bisphenol A co-treated with Fulvestrant] results in increased methylation of GNAT1 gene (PMID 31601247)
- bisphenol A results in increased expression of and results in increased methylation of GNB4 mRNA (PMID 38354435)
- [bisphenol A co-treated with Fulvestrant] results in increased methylation of GNB5 gene (PMID 31601247)
- [INS protein co-treated with Dexamethasone co-treated with 1-Methyl-3-isobutylxanthine co-treated with Indomethacin co-treated with bisphenol A] results in decreased expression of GNG11 mRNA (PMID 28628672)
- [bisphenol A co-treated with Fulvestrant] results in decreased methylation of GNG12-AS1 gene (PMID 31601247)
- [bisphenol A co-treated with Fulvestrant] results in increased methylation of GNL1 gene (PMID 31601247)
- [bisphenol A co-treated with Fulvestrant] results in increased methylation of GNLY gene (PMID 31601247)
- [bisphenol A co-treated with Fulvestrant] results in increased methylation of GOLGA3 gene (PMID 31601247)
- [INS protein co-treated with Dexamethasone co-treated with 1-Methyl-3-isobutylxanthine co-treated with Indomethacin co-treated with bisphenol A] results in decreased expression of GOLGA6L5P mRNA (PMID 28628672)
- [INS protein co-treated with Dexamethasone co-treated with 1-Methyl-3-isobutylxanthine co-treated with Indomethacin co-treated with bisphenol A] results in decreased expression of GOLGA6L9 mRNA (PMID 28628672)
- [INS protein co-treated with Dexamethasone co-treated with 1-Methyl-3-isobutylxanthine co-treated with Indomethacin co-treated with bisphenol A] results in increased expression of GOLGA7 mRNA (PMID 28628672)
- [INS protein co-treated with Dexamethasone co-treated with 1-Methyl-3-isobutylxanthine co-treated with Indomethacin co-treated with bisphenol A] results in decreased expression of GOLGA8A mRNA (PMID 28628672)
- 4-(6-bromo-1,3-benzodioxol-5-yl)-3a,4,5,9b-3H-cyclopenta(c)quinoline inhibits the reaction [bisphenol A results in increased expression of GOLPH3 protein] (PMID 38828452)
- [INS protein co-treated with Dexamethasone co-treated with 1-Methyl-3-isobutylxanthine co-treated with Indomethacin co-treated with bisphenol A] results in decreased expression of GOT1 mRNA (PMID 28628672)
- [bisphenol A co-treated with Fulvestrant] affects the methylation of GOT2 gene (PMID 31601247)
- [INS protein co-treated with Dexamethasone co-treated with 1-Methyl-3-isobutylxanthine co-treated with Indomethacin co-treated with bisphenol A] results in decreased expression of GPALPP1 mRNA (PMID 28628672)
- [bisphenol A co-treated with Fulvestrant] results in increased methylation of GPAM gene (PMID 31601247)
- MIR192 mRNA inhibits the reaction [bisphenol A results in increased expression of GPAM mRNA] (PMID 28483554)
- [INS protein co-treated with Dexamethasone co-treated with 1-Methyl-3-isobutylxanthine co-treated with Indomethacin co-treated with bisphenol A] results in increased expression of GPBAR1 mRNA (PMID 28628672)
- [bisphenol A co-treated with Fulvestrant] results in increased methylation of GPC1 gene (PMID 31601247)
- [bisphenol A co-treated with Fulvestrant] results in increased methylation of GPC3 gene (PMID 31601247)
- [bisphenol A co-treated with Fulvestrant] affects the methylation of GPC5 gene (PMID 31601247)
- [bisphenol A co-treated with Fulvestrant] affects the methylation of GPC6 gene (PMID 31601247)
- [INS protein co-treated with Dexamethasone co-treated with 1-Methyl-3-isobutylxanthine co-treated with Indomethacin co-treated with bisphenol A] results in decreased expression of GPCPD1 mRNA (PMID 28628672)
- [INS protein co-treated with Dexamethasone co-treated with 1-Methyl-3-isobutylxanthine co-treated with Indomethacin co-treated with bisphenol A] results in increased expression of GPD1L mRNA (PMID 28628672)
- [bisphenol A co-treated with Fulvestrant] results in increased methylation of GPD2 gene (PMID 31601247)
- bisphenol A binds to and results in increased activity of GPER1 protein (PMID 17088055)
- daidzein inhibits the reaction [bisphenol A results in decreased expression of GPER1 mRNA] (PMID 32963737)
- [Estradiol co-treated with bisphenol A] results in increased expression of GPER1 mRNA (PMID 29783106)
- [Fulvestrant co-treated with 4-(6-bromo-1,3-benzodioxol-5-yl)-3a,4,5,9b-3H-cyclopenta(c)quinoline] inhibits the reaction [bisphenol A results in increased expression of GPER1 mRNA] (PMID 28882636)
- Genistein inhibits the reaction [bisphenol A results in decreased expression of GPER1 mRNA] (PMID 32963737)
- GPER1 mRNA affects the reaction [bisphenol A results in increased phosphorylation of MAPK1 protein] (PMID 22552965)
- GPER1 mRNA affects the reaction [bisphenol A results in increased phosphorylation of MAPK3 protein] (PMID 22552965)
- GPER1 protein affects the reaction [bisphenol A results in increased expression of IL6 mRNA] (PMID 28466560)
- GPER1 protein affects the reaction [bisphenol A results in increased expression of WDR5 protein] (PMID 33022573)
- GPER1 protein affects the reaction [bisphenol A results in increased phosphorylation of PTK2 protein] (PMID 32325111)
- GPER1 protein affects the reaction [bisphenol A results in increased phosphorylation of SRC protein] (PMID 32325111)
- GPER1 protein affects the reaction [bisphenol A results in increased phosphorylation of STAT3 protein] (PMID 28466560)
- [GPER1 protein co-treated with bisphenol A] results in increased phosphorylation of MAPK1 protein (PMID 37372083)
- [GPER1 protein co-treated with bisphenol A] results in increased phosphorylation of MAPK3 protein (PMID 37372083)
- GPER1 protein promotes the reaction [bisphenol A results in increased phosphorylation of MAPK1 protein] (PMID 20875696)
- [GPER1 protein results in increased susceptibility to bisphenol A] which results in increased phosphorylation of MAPK1 protein (PMID 37372083)
- [GPER1 protein results in increased susceptibility to bisphenol A] which results in increased phosphorylation of MAPK3 protein (PMID 37372083)
- [bisphenol A co-treated with Fulvestrant] results in decreased methylation of GPKOW gene (PMID 31601247)
- [bisphenol A co-treated with Fulvestrant] results in increased methylation of GPM6A gene (PMID 31601247)
- [bisphenol A co-treated with Fulvestrant] results in increased methylation of GPN1 gene (PMID 31601247)
- [INS protein co-treated with Dexamethasone co-treated with 1-Methyl-3-isobutylxanthine co-treated with Indomethacin co-treated with bisphenol A] results in decreased expression of GPR135 mRNA (PMID 28628672)
- [INS protein co-treated with Dexamethasone co-treated with 1-Methyl-3-isobutylxanthine co-treated with Indomethacin co-treated with bisphenol A] results in increased expression of GPR155 mRNA (PMID 28628672)
- [bisphenol A co-treated with Fulvestrant] results in decreased methylation of GPR160 gene (PMID 31601247)
- [bisphenol A co-treated with Fulvestrant] results in increased methylation of GPR17 gene (PMID 31601247)
- [bisphenol A co-treated with Fulvestrant] results in decreased methylation of GPR183 gene (PMID 31601247)
- [INS protein co-treated with Dexamethasone co-treated with 1-Methyl-3-isobutylxanthine co-treated with Indomethacin co-treated with bisphenol A] results in decreased expression of GPR32 mRNA (PMID 28628672)
- [bisphenol A co-treated with Fulvestrant] results in decreased methylation of GPR68 gene (PMID 31601247)
- [bisphenol A co-treated with Fulvestrant] results in decreased methylation of GPR84 gene (PMID 31601247)
- [INS protein co-treated with Dexamethasone co-treated with 1-Methyl-3-isobutylxanthine co-treated with Indomethacin co-treated with bisphenol A] results in increased expression of GPRC5D mRNA (PMID 28628672)
- [bisphenol A co-treated with Fulvestrant] results in decreased methylation of GPT gene (PMID 31601247)
- [bisphenol A co-treated with cylindrospermopsin] results in increased expression of GPX1 mRNA (PMID 32244372)
- bisphenol A results in decreased expression of and results in decreased activity of GPX1 protein (PMID 28490175)
- [ginger extract results in increased abundance of Oils, Volatile] inhibits the reaction [bisphenol A results in increased expression of GPX3 protein] (PMID 33376534)
- [INS protein co-treated with Dexamethasone co-treated with 1-Methyl-3-isobutylxanthine co-treated with Indomethacin co-treated with bisphenol A] results in increased expression of GPX3 mRNA (PMID 28628672)
- Chloroquine inhibits the reaction [bisphenol A results in decreased expression of GPX4 protein] (PMID 38103660, 38326183)
- Deferoxamine inhibits the reaction [bisphenol A results in decreased expression of GPX4 protein] (PMID 38103660, 38326183)
- ferrostatin-1 inhibits the reaction [bisphenol A results in decreased expression of GPX4 protein] (PMID 38103660, 38326183)
- WWTR1 protein affects the reaction [bisphenol A results in decreased expression of GPX4 protein] (PMID 38326183)
- WWTR1 protein inhibits the reaction [bisphenol A results in decreased expression of GPX4 protein] (PMID 38103660)
- YAP1 protein affects the reaction [bisphenol A results in decreased expression of GPX4 protein] (PMID 38326183)
- YAP1 protein inhibits the reaction [bisphenol A results in decreased expression of GPX4 protein] (PMID 38103660)
- [bisphenol A co-treated with Fulvestrant] results in increased methylation of GPX6 gene (PMID 31601247)
- [bisphenol A co-treated with Fulvestrant] results in decreased methylation of GRAMD1B gene (PMID 31601247)
- [bisphenol A co-treated with Fulvestrant] affects the methylation of GRB10 gene (PMID 31601247)
- [INS protein co-treated with Dexamethasone co-treated with 1-Methyl-3-isobutylxanthine co-treated with Indomethacin co-treated with bisphenol A] results in increased expression of GRB14 mRNA (PMID 28628672)
- [bisphenol A co-treated with Fulvestrant] results in decreased methylation of GREB1 gene (PMID 31601247)
- bisphenol A promotes the reaction [Estradiol results in increased expression of GREB1 mRNA] (PMID 24856822)
- Fulvestrant inhibits the reaction [bisphenol A results in increased expression of GREB1 mRNA] (PMID 29389661)
- [bisphenol A co-treated with Fulvestrant] results in decreased methylation of GREM2 gene (PMID 31601247)
- [bisphenol A co-treated with Fulvestrant] results in decreased methylation of GRIK1 gene (PMID 31601247)
- [bisphenol A co-treated with Fulvestrant] affects the methylation of GRIK4 gene (PMID 31601247)
- [bisphenol A co-treated with Fulvestrant] results in increased methylation of GRIN2A gene (PMID 31601247)
- [bisphenol A co-treated with Fulvestrant] results in decreased methylation of GRIN2B gene (PMID 31601247)
- [bisphenol A co-treated with Fulvestrant] results in decreased methylation of GRIPAP1 gene (PMID 31601247)
- [INS protein co-treated with Dexamethasone co-treated with 1-Methyl-3-isobutylxanthine co-treated with Indomethacin co-treated with bisphenol A] results in decreased expression of GRIPAP1 mRNA (PMID 28628672)
- [bisphenol A co-treated with Fulvestrant] results in increased methylation of GRK1 gene (PMID 31601247)
- [INS protein co-treated with Dexamethasone co-treated with 1-Methyl-3-isobutylxanthine co-treated with Indomethacin co-treated with bisphenol A] results in increased expression of GRK5 mRNA (PMID 28628672)
- [bisphenol A co-treated with Fulvestrant] results in increased methylation of GRM3 gene (PMID 31601247)
- [bisphenol A co-treated with Fulvestrant] results in increased methylation of GRM5 gene (PMID 31601247)
- [bisphenol A co-treated with Fulvestrant] results in decreased methylation of GRP gene (PMID 31601247)
- [bisphenol A co-treated with Fulvestrant] results in decreased methylation of GSAP gene (PMID 31601247)
- benzyloxycarbonyltyrosyl-valyl-alanyl-aspartic acid fluoromethyl ketone inhibits the reaction [bisphenol A results in increased expression of GSDMD mRNA] (PMID 35439536)
- benzyloxycarbonyltyrosyl-valyl-alanyl-aspartic acid fluoromethyl ketone inhibits the reaction [bisphenol A results in increased expression of GSDMD protein] (PMID 35439536)
- epigallocatechin gallate inhibits the reaction [bisphenol A results in increased expression of GSDMD mRNA] (PMID 35439536)
- epigallocatechin gallate inhibits the reaction [bisphenol A results in increased expression of GSDMD protein] (PMID 35439536)
- Fulvestrant inhibits the reaction [bisphenol A results in increased expression of GSDMD mRNA] (PMID 35439536)
- Fulvestrant inhibits the reaction [bisphenol A results in increased expression of GSDMD protein] (PMID 35439536)
- [bisphenol A co-treated with Fulvestrant] results in increased methylation of GSK3B gene (PMID 31601247)
- [bisphenol A co-treated with Fulvestrant] results in decreased methylation of GSN gene (PMID 31601247)
- [INS protein co-treated with Dexamethasone co-treated with 1-Methyl-3-isobutylxanthine co-treated with Indomethacin co-treated with bisphenol A] results in increased expression of GSN mRNA (PMID 28628672)
- [bisphenol A co-treated with cylindrospermopsin] results in increased expression of GSR mRNA (PMID 32244372)
- [bisphenol A co-treated with Fulvestrant] results in increased methylation of GSS gene (PMID 31601247)
- [NR1I2 gene results in increased susceptibility to bisphenol A] which results in increased expression of GSTA1 mRNA (PMID 29425287)
- [bisphenol A co-treated with Fulvestrant] results in decreased methylation of GSTCD gene (PMID 31601247)
- GSTM1 protein results in increased susceptibility to bisphenol A (PMID 27491884)
- [bisphenol A co-treated with Fulvestrant] results in decreased methylation of GSTO1 gene (PMID 31601247)
- [INS protein co-treated with Dexamethasone co-treated with 1-Methyl-3-isobutylxanthine co-treated with Indomethacin co-treated with bisphenol A] results in decreased expression of GSTO1 mRNA (PMID 28628672)
- [INS protein co-treated with Dexamethasone co-treated with 1-Methyl-3-isobutylxanthine co-treated with Indomethacin co-treated with bisphenol A] results in increased expression of GTF2A1 mRNA (PMID 28628672)
- [bisphenol A co-treated with Fulvestrant] results in increased methylation of GTF2H1 gene (PMID 31601247)
- [bisphenol A co-treated with Fulvestrant] results in increased methylation of GTF2H4 gene (PMID 31601247)
- [ginger extract results in increased abundance of Oils, Volatile] inhibits the reaction [bisphenol A results in increased expression of GTF2H4 protein] (PMID 33376534)
- [INS protein co-treated with Dexamethasone co-treated with 1-Methyl-3-isobutylxanthine co-treated with Indomethacin co-treated with bisphenol A] results in increased expression of GTF2H4 mRNA (PMID 28628672)
- [INS protein co-treated with Dexamethasone co-treated with 1-Methyl-3-isobutylxanthine co-treated with Indomethacin co-treated with bisphenol A] results in increased expression of GTF2IRD2 mRNA (PMID 28628672)
- [ginger extract results in increased abundance of Oils, Volatile] inhibits the reaction [bisphenol A results in decreased expression of GTF3C1 protein] (PMID 33376534)
- [bisphenol A co-treated with Fulvestrant] results in decreased methylation of GTF3C6 gene (PMID 31601247)
- [INS protein co-treated with Dexamethasone co-treated with 1-Methyl-3-isobutylxanthine co-treated with Indomethacin co-treated with bisphenol A] results in decreased expression of GTSE1 mRNA (PMID 28628672)
- [INS protein co-treated with Dexamethasone co-treated with 1-Methyl-3-isobutylxanthine co-treated with Indomethacin co-treated with bisphenol A] results in increased expression of GUCA2B mRNA (PMID 28628672)
- [INS protein co-treated with Dexamethasone co-treated with 1-Methyl-3-isobutylxanthine co-treated with Indomethacin co-treated with bisphenol A] results in increased expression of GUCD1 mRNA (PMID 28628672)
- [bisphenol A co-treated with Fulvestrant] results in increased methylation of GUCY1A2 gene (PMID 31601247)
- [INS protein co-treated with Dexamethasone co-treated with 1-Methyl-3-isobutylxanthine co-treated with Indomethacin co-treated with bisphenol A] results in increased expression of GUSB mRNA (PMID 28628672)
- [INS protein co-treated with Dexamethasone co-treated with 1-Methyl-3-isobutylxanthine co-treated with Indomethacin co-treated with bisphenol A] results in decreased expression of GUSBP2 mRNA (PMID 28628672)
- [INS protein co-treated with Dexamethasone co-treated with 1-Methyl-3-isobutylxanthine co-treated with Indomethacin co-treated with bisphenol A] results in decreased expression of GUSBP4 mRNA (PMID 28628672)
- [bisphenol A co-treated with Fulvestrant] affects the methylation of GXYLT2 gene (PMID 31601247)
- [ginger extract results in increased abundance of Oils, Volatile] inhibits the reaction [bisphenol A results in decreased expression of GYPC protein] (PMID 33376534)
- [INS protein co-treated with Dexamethasone co-treated with 1-Methyl-3-isobutylxanthine co-treated with Indomethacin co-treated with bisphenol A] results in increased expression of H1-0 mRNA (PMID 28628672)
- [bisphenol A co-treated with Fulvestrant] results in decreased methylation of H1-5 gene (PMID 31601247)
- [INS protein co-treated with Dexamethasone co-treated with 1-Methyl-3-isobutylxanthine co-treated with Indomethacin co-treated with bisphenol A] results in increased expression of H19 mRNA (PMID 28628672)
- [Phenolsulfonphthalein deficiency co-treated with bisphenol A] results in increased expression of H2AC12 protein (PMID 31629898)
- [INS protein co-treated with Dexamethasone co-treated with 1-Methyl-3-isobutylxanthine co-treated with Indomethacin co-treated with bisphenol A] results in increased expression of H2AC20 mRNA (PMID 28628672)
- [ginger extract results in increased abundance of Oils, Volatile] inhibits the reaction [bisphenol A results in increased expression of H2AC21 protein] (PMID 33376534)
- [bisphenol A co-treated with Fulvestrant] results in decreased methylation of H2AC4 gene (PMID 31601247)
- Acetylcysteine inhibits the reaction [bisphenol A results in increased phosphorylation of H2AX protein] (PMID 29128613)
- bisphenol A promotes the reaction [2-morpholin-4-yl-6-thianthren-1-yl-pyran-4-one results in decreased phosphorylation of H2AX protein] (PMID 23227178)
- MYC protein promotes the reaction [bisphenol A results in increased expression of H2AX protein modified form] (PMID 25933419)
- [INS protein co-treated with Dexamethasone co-treated with 1-Methyl-3-isobutylxanthine co-treated with Indomethacin co-treated with bisphenol A] results in increased expression of H2BC5 mRNA (PMID 28628672)
- [bisphenol A co-treated with Fulvestrant] results in decreased methylation of H2BW1 gene (PMID 31601247)
- [INS protein co-treated with Dexamethasone co-treated with 1-Methyl-3-isobutylxanthine co-treated with Indomethacin co-treated with bisphenol A] results in increased expression of H3-3A mRNA (PMID 28628672)
- [INS protein co-treated with Dexamethasone co-treated with 1-Methyl-3-isobutylxanthine co-treated with Indomethacin co-treated with bisphenol A] results in increased expression of H3C4 mRNA (PMID 28628672)
- [INS protein co-treated with Dexamethasone co-treated with 1-Methyl-3-isobutylxanthine co-treated with Indomethacin co-treated with bisphenol A] results in increased expression of H3C7 mRNA (PMID 28628672)
- [INS protein co-treated with Dexamethasone co-treated with 1-Methyl-3-isobutylxanthine co-treated with Indomethacin co-treated with bisphenol A] results in increased expression of H4C15 mRNA (PMID 28628672)
- [bisphenol A co-treated with Fulvestrant] results in increased methylation of H4C2 gene (PMID 31601247)
- [INS protein co-treated with Dexamethasone co-treated with 1-Methyl-3-isobutylxanthine co-treated with Indomethacin co-treated with bisphenol A] results in increased expression of H4C9 mRNA (PMID 28628672)
- [bisphenol A co-treated with Fulvestrant] results in decreased methylation of H6PD gene (PMID 31601247)
- [INS protein co-treated with Dexamethasone co-treated with 1-Methyl-3-isobutylxanthine co-treated with Indomethacin co-treated with bisphenol A] results in increased expression of HACD4 mRNA (PMID 28628672)
- [bisphenol A co-treated with Fulvestrant] results in increased methylation of HACE1 gene (PMID 31601247)
- [INS protein co-treated with Dexamethasone co-treated with 1-Methyl-3-isobutylxanthine co-treated with Indomethacin co-treated with bisphenol A] results in increased expression of HAND2 mRNA (PMID 28628672)
- [INS protein co-treated with Dexamethasone co-treated with 1-Methyl-3-isobutylxanthine co-treated with Indomethacin co-treated with bisphenol A] results in decreased expression of HARS2 mRNA (PMID 28628672)
- [INS protein co-treated with Dexamethasone co-treated with 1-Methyl-3-isobutylxanthine co-treated with Indomethacin co-treated with bisphenol A] results in decreased expression of HAS1 mRNA (PMID 28628672)
- [bisphenol A co-treated with Fulvestrant] results in increased methylation of HAS2 gene (PMID 31601247)
- [bisphenol A co-treated with Fulvestrant] results in decreased methylation of HAUS3 gene (PMID 31601247)
- [INS protein co-treated with Dexamethasone co-treated with 1-Methyl-3-isobutylxanthine co-treated with Indomethacin co-treated with bisphenol A] results in increased expression of HAUS4 mRNA (PMID 28628672)
- [bisphenol A co-treated with Fulvestrant] results in increased methylation of HAUS5 gene (PMID 31601247)
- [[ginger extract results in increased abundance of Oils, Volatile] which co-treated with bisphenol A] affects the expression of HAUS5 protein (PMID 33376534)
- [[ginger extract results in increased abundance of Oils, Volatile] which co-treated with bisphenol A] affects the expression of HAUS8 protein (PMID 33376534)
- [[ginger extract results in increased abundance of Oils, Volatile] which co-treated with bisphenol A] affects the expression of HBD protein (PMID 33376534)
- [bisphenol A co-treated with Fulvestrant] affects the methylation of HBE1 gene (PMID 31601247)
- [bisphenol A co-treated with Fulvestrant] results in decreased methylation of HBG2 gene (PMID 31601247)
- [bisphenol A co-treated with Fulvestrant] results in increased methylation of HBP1 gene (PMID 31601247)
- [INS protein co-treated with Dexamethasone co-treated with 1-Methyl-3-isobutylxanthine co-treated with Indomethacin co-treated with bisphenol A] results in increased expression of HBP1 mRNA (PMID 28628672)
- [bisphenol A co-treated with Fulvestrant] results in increased methylation of HCAR1 gene (PMID 31601247)
- [bisphenol A co-treated with Fulvestrant] results in decreased methylation of HCCS gene (PMID 31601247)
- [INS protein co-treated with Dexamethasone co-treated with 1-Methyl-3-isobutylxanthine co-treated with Indomethacin co-treated with bisphenol A] results in increased expression of HCFC2 mRNA (PMID 28628672)
- [bisphenol A co-treated with Fulvestrant] results in decreased methylation of HCG17 gene (PMID 31601247)
- [bisphenol A co-treated with Fulvestrant] results in decreased methylation of HCG4B gene (PMID 31601247)
- [bisphenol A co-treated with Fulvestrant] results in increased methylation of HCP5 gene (PMID 31601247)
- [INS protein co-treated with Dexamethasone co-treated with 1-Methyl-3-isobutylxanthine co-treated with Indomethacin co-treated with bisphenol A] results in decreased expression of HDAC10 mRNA (PMID 28628672)
- [bisphenol A co-treated with Fulvestrant] affects the methylation of HDAC4 gene (PMID 31601247)
- [bisphenol A co-treated with mono-(2-ethylhexyl)phthalate] results in increased expression of HDAC6 protein (PMID 34910997)
- bisphenol A inhibits the reaction [HDAC6 protein affects the phosphorylation of MAPK1 protein] (PMID 34910997)
- bisphenol A inhibits the reaction [HDAC6 protein affects the phosphorylation of MAPK3 protein] (PMID 34910997)
- HDAC6 protein affects the reaction [[bisphenol A co-treated with mono-(2-ethylhexyl)phthalate] results in decreased expression of PTEN protein] (PMID 34910997)
- HDAC6 protein affects the reaction [[bisphenol A co-treated with mono-(2-ethylhexyl)phthalate] results in increased expression of MYC protein] (PMID 34910997)
- HDAC6 protein affects the reaction [bisphenol A results in decreased expression of PTEN protein] (PMID 34910997)
- HDAC6 protein affects the reaction [bisphenol A results in increased expression of MYC protein] (PMID 34910997)
- [mono-(2-ethylhexyl)phthalate co-treated with bisphenol A] inhibits the reaction [HDAC6 protein affects the phosphorylation of MAPK1 protein] (PMID 34910997)
- [mono-(2-ethylhexyl)phthalate co-treated with bisphenol A] inhibits the reaction [HDAC6 protein affects the phosphorylation of MAPK3 protein] (PMID 34910997)
- tubastatin A inhibits the reaction [[bisphenol A co-treated with mono-(2-ethylhexyl)phthalate] results in increased expression of HDAC6 protein] (PMID 34910997)
- tubastatin A inhibits the reaction [bisphenol A results in increased expression of HDAC6 protein] (PMID 34910997)
- [INS protein co-treated with Dexamethasone co-treated with 1-Methyl-3-isobutylxanthine co-treated with Indomethacin co-treated with bisphenol A] results in decreased expression of HDAC8 mRNA (PMID 28628672)
- [INS protein co-treated with Dexamethasone co-treated with 1-Methyl-3-isobutylxanthine co-treated with Indomethacin co-treated with bisphenol A] results in increased expression of HDDC3 mRNA (PMID 28628672)
- [bisphenol A co-treated with Fulvestrant] results in increased methylation of HEATR4 gene (PMID 31601247)
- [INS protein co-treated with Dexamethasone co-treated with 1-Methyl-3-isobutylxanthine co-treated with Indomethacin co-treated with bisphenol A] results in decreased expression of HECTD4 mRNA (PMID 28628672)
- [bisphenol A co-treated with Fulvestrant] results in increased methylation of HECW2 gene (PMID 31601247)
- [bisphenol A co-treated with Fulvestrant] results in increased methylation of HELT gene (PMID 31601247)
- [bisphenol A co-treated with Fulvestrant] results in increased methylation of HELZ gene (PMID 31601247)
- [bisphenol A co-treated with Fulvestrant] results in increased methylation of HEPACAM gene (PMID 31601247)
- [bisphenol A co-treated with Fulvestrant] results in decreased methylation of HEPACAM2 gene (PMID 31601247)
- [INS protein co-treated with Dexamethasone co-treated with 1-Methyl-3-isobutylxanthine co-treated with Indomethacin co-treated with bisphenol A] results in decreased expression of HERC2 mRNA (PMID 28628672)
